NMUR2
Type: protein
Organism: Homo sapiens
Identifier: Q9GZQ4
Protein name: Neuromedin-U receptor 2

Targets:
1. NMUR2 up-regulates the activity of GNA12 by binding. PMID 31160049
2. NMUR2 up-regulates the activity of GNA14 by binding. PMID 31160049
3. NMUR2 up-regulates the activity of GNA15 by binding. PMID 31160049
4. NMUR2 up-regulates the activity of GNAI1 by binding. PMID 31160049
5. NMUR2 up-regulates the activity of GNAI3 by binding. PMID 31160049
6. NMUR2 up-regulates the activity of GNAO1 by binding. PMID 31160049
7. NMUR2 up-regulates the activity of GNAQ by binding. PMID 31160049
8. NMUR2 up-regulates the activity of GNAZ by binding. PMID 31160049